Ribonucleoside-Diphosphates (cpd28107) in ModelSEED biochemistry

formula C5H9O10P2R, charge -2; SMILES *[C@@H]1O[C@H](COP(=O)([O-])OP(=O)([O-])O)[C@@H](O)[C@H]1O

Synonyms: a nucleoside diphosphate; a ribonucleoside diphosphate; nucleoside diphosphate; ribonucleoside diphosphate

MetaCyc Ribonucleoside-Diphosphates

Formed in:
- H2O + Deoxy-Ribonucleoside-Diphosphates + Ox-Thioredoxin <=> Red-Thioredoxin + Ribonucleoside-Diphosphates (rxn20781, EC 1.17.4.1)
- H2O + Acceptor + Deoxy-Ribonucleoside-Diphosphates <=> Donor-H2 + Ribonucleoside-Diphosphates (rxn25974, EC 1.17.4.-)
- Phosphate + CPD0-2352 <=> CPD0-2354 + Ribonucleoside-Diphosphates (rxn26404, EC 2.7.7.56)
- Phosphate + CPD0-2353 <=> Ribonucleoside-Diphosphates + tRNAs (rxn26405, EC 2.7.7.56)
Consumed in:
- ATP + Ribonucleoside-Diphosphates <=> ADP + Ribonucleoside-Triphosphates (rxn20458, EC 2.7.4.6)